Pathway: erythritol degradation
Organism: Brucella abortus (strain 2308)

Class: Carbohydrate metabolism

Member: Erythritol kinase, gene eryA (BAB2_0372), UniProt Q2YIQ1, EC 2.7.1.215
  erythritol + ATP = D-erythritol 1-phosphate + ADP + H(+) [RHEA:49624] PMID:12639570
  Function: Catalyzes the phosphorylation of erythritol to D-erythritol-1-phosphate.
  Evidence for the pathway: experimental (PMID:12639570)
Member: D-erythritol 1-phosphate dehydrogenase, gene eryB (BAB2_0371), UniProt Q2YIQ2, EC 1.1.1.402
  D-erythritol 1-phosphate + NADP(+) = D-erythrulose 1-phosphate + NADPH + H(+) [RHEA:49620] PMID:163226, PMID:25453104
  Cofactors: FAD
  Evidence for the pathway: experimental (PMID:25453104)
Member: D-erythrulose 1-phosphate 3-epimerase, gene eryC (BAB2_0370), UniProt Q2YIQ3, EC 5.1.3.38
  D-erythrulose 1-phosphate = L-erythrulose 1-phosphate [RHEA:49584] PMID:25453104
  Evidence for the pathway: experimental (PMID:25453104)
Member: L-erythrulose-1-phosphate isomerase, gene eryH (BAB2_0367), UniProt Q2YIQ6, EC 5.3.1.33
  L-erythrulose 1-phosphate = D-erythrulose 4-phosphate [RHEA:49588] PMID:25453104
  Location: Cytoplasm
  Evidence for the pathway: experimental (PMID:25453104)
Member: D-erythrulose-4-phosphate isomerase, gene eryI (BAB2_0366), UniProt Q9ZB26, EC 5.3.1.34
  D-erythrulose 4-phosphate = D-erythrose 4-phosphate [RHEA:48784] PMID:25453104
  Evidence for the pathway: experimental (PMID:25453104)
